MNXR123865: RXNQT-4357.c

Reaction: indol-3-ylmethyl-L-cysteine (MNXM18652) + H2O (WATER) = indole-3-methanol (MNXM5182) + L-cysteine (MNXM738068)
Mass and charge balanced.
Compounds:
- indol-3-ylmethyl-L-cysteine (MNXM18652; metacycM:CPDQT-427), C12H14N2O2S, charge 0, SMILES [NH3+][C@@H](CSCC1=CNC2=C1C=CC=C2)C(=O)[O-]
- H2O (WATER; mnx:WATER), H2O, charge 0, SMILES [H]O[H]
- indole-3-methanol (MNXM5182; chebi:24814), C9H9NO, charge 0, SMILES OCC1=CNC2=C1C=CC=C2
- L-cysteine (MNXM738068; chebi:35235), C3H7NO2S, charge 0, SMILES [NH3+][C@@H](CS)C(=O)[O-]

The same reaction in each source database:
- MetaCyc RXNQT-4357: indole-3-carbinol + L-cysteine => indol-3-ylmethyl-L-cysteine + H2O
- ModelSEED rxn27081 (RXNQT-4357.c): L-Cysteine + indole-3-carbinol = H2O + indol-3-ylmethyl-cysteine
